TPP regulon
Petrotoga mobilis SJ95, RegPrecise 3

Biological process: Thiamine biosynthesis
Effector: Thiamine pyrophosphate
Regulator family: RF00059
Regulog: TPP - Thermotogales
Regulator type: RNA regulatory element
Size: 2 genes in 1 operons
Method: comparative genomics reconstruction; positions are relative to the first gene's start codon

Regulated operons:
- thiB-thiP. Element: AACAAATGGCCAGGG... at -238 (score 68.4). Genes: thiB (Pmob_0008): Thiamin ABC transporter, substrate-binding component; thiP (Pmob_0007): Thiamin ABC transporter, transmembrane component.
